A KEGG ortholog group

Reactions catalysed:
- epsilon-Rhodomycinone + dTDP-beta-L-daunosamine <=> Rhodomycin D + dTDP (R06684)

Pathways:
- Biosynthesis of type II polyketide products (map01057)
- Biosynthesis of secondary metabolites (map01110)

This ortholog is glycosyltransferase.
KEGG ortholog K15951
Symbol: dnrS
EC: 2.4.1.-

Cross-references:
- CAZy: GT1

References:
- Otten SL et al. Cloning and characterization of the Streptomyces peucetius dnrQS genes encoding a daunosamine biosynthesis enzyme and a glycosyl transferase involved in daunorubicin biosynthesis. J Bacteriol 177:6688-92 (1995) PMID:7592454
- Malla S et al. Enhancement of doxorubicin production by expression of structural sugar biosynthesis and glycosyltransferase genes in Streptomyces peucetius. J Biosci Bioeng 108:92-8 (2009) doi:10.1016/j.jbiosc.2009.03.002
